Pathway figure: Interaction between zinc and selenium bio-fortification and toxic metals (loid) accumulation in food crops
Paper: Interaction between zinc and selenium bio-fortification and toxic metals (loid) accumulation in food crops. Mina Bayanati, et al. Front Plant Sci. 2022;13:1001992. PMC9659969, F2

Caption: Toxic effects of heavy metals on physiological, biochemical, and molecular properties of the plant. Heavy metals activate several signaling pathways in plant cells. Activation of the calcium signaling pathway and ROS and hormones and MAPKs cause the expression of genes responding to heavy metal stress. Phytohormone levels in the cell change with the production of ROS in the presence of heavy metals.
